Regulatory functions of oncogenic and tumor suppressor miRNAs on canonical Wnt signaling pathways in HCC
Interplay of miRNAs and Canonical Wnt Signaling Pathway in Hepatocellular Carcinoma. Xiaobo Nie, et al. Front Pharmacol. 2018;9:657. PMC6021530, F1

Automatic matches of the figure's words to Homo sapiens gene names (unchecked): MIR1269A, MIR610, SFRP2, DKK1, MIR920, CTNNB1, APC, WWOX, MIR1246, BCL9, CD44, RUNX3, NLK, MIR384, BMI1
